P2Y receptor-mediated signalling cascades in C6 cells
Integration of P2Y receptor-activated signal transduction pathways in G protein-dependent signalling networks. Kristof Van Kolen, et al. Purinergic Signal. 2006 Sep;2(3):451-469. PMC2254474, F1

Overview of P2Y receptor-mediated signalling cascades in C6 cells. Green and red lines represent stimulatory (green arrows) and inhibitory (red squares) actions respectively. Dashed lines are incomplete characterised pathways. P2Y2 receptor stimulation enhances ERK-dependent proliferation through a PLC-dependent pathway while P2Y12 receptor stimulation enhances cell proliferation by RhoA- and PKCζ-dependent activation of ERK (Claes et al. []; Grobben et al. []; Tu et al. []; Van Kolen and Slegers, unpublished data). P2Y12 receptor stimulation also inhibits cAMP-dependent induction of differentiation by reactivation of PKB which requires Src/Pyk2 complex formation and Rap1 activation. Formation of the Src/Pyk2 complex requires Ca2+ and PLD2 which is constitutively active (Claes et al. []; Van Kolen and Slegers []; Van Kolen et al. []). Cyclic AMP-dependent inhibition of PKB and ERK is suggested to depend on inhibition of Rap1 (Wang et al. []). The negative modulation of PI 3-K by the P2Y1 receptor is only displayed in the presence of serum (Czajkowski et al. [])

Automatic matches of the figure's words to Homo sapiens gene names (unchecked): ADO, GRB2, RHOA, GFAP, JUN
